Type: synthetic organic

Targets:
1. 5-HT2A receptor [HTR2A] (antagonist; pIC50 6.5-9.3; human; PMID 15322733, 11562430, 10188965)
2. 5-HT2B receptor [HTR2B] (antagonist; pKi 6.0; human; PMID 15322733, 10188965)
3. 5-HT2C receptor [HTR2C] (antagonist; pKi 7.5-7.7; human; PMID 15322733, 10188965)

Ligand: volinanserin